An enzyme

Reaction
* D-glucose + D-fructose = D-gluconolactone + D-glucitol

Reactions in KEGG
* D-Fructose + D-Glucose <=> D-Glucono-1,5-lactone + D-Sorbitol (R00874)

Substrates
* D-glucose; D-fructose

Products
* D-gluconolactone; D-glucitol

This enzyme is glucose-fructose oxidoreductase.
EC 1.1.99.28
Class: Oxidoreductases > Acting on the CH-OH group of donors > With unknown physiological acceptors
Systematic name: D-glucose:D-fructose oxidoreductase

Comment
* D-mannose, D-xylose, D-galactose, 2-deoxy-D-glucose and L-arabinose will function as aldose substrates, but with low affinities. The ketose substrate must be in the open-chain form. The apparent affinity for fructose is low, because little of the fructose substrate is in the open-chain form. Xylulose and glycerone (dihydroxyacetone) will replace fructose, but they are poor substrates. The enzyme from Zymomonas mobilis contains tightly bound NADP+.

Orthologs
* glucose-fructose oxidoreductase (gfo, K00118)

History
* EC 1.1.99.28 created 1999

References
* Zachariou M and Scopes RK. Glucose-fructose oxidoreductase, a new enzyme isolated from Zymomonas mobilis that is responsible for sorbitol production. J Bacteriol 167:863-9 (1986) PMID:3745122
* Hardman MJ and Scopes RK. The kinetics of glucose-fructose oxidoreductase from Zymomonas mobilis. Eur J Biochem 173:203-9 (1988) PMID:3356190
* Kanagasundaram V and Scopes RK. Cloning, sequence analysis, and expression of the structural gene encoding glucose-fructose oxidoreductase from Zymomonas mobilis. J Bacteriol 174:1439-47 (1992) PMID:1537789
